DTTP biosynthesis in Brucella melitensis biotype 2 (strain ATCC 23457)

Class: Pyrimidine metabolism

Member: Thymidylate synthase, gene thyA (BMEA_A1446), UniProt C0RE38, EC 2.1.1.45
  dUMP + (6R)-5,10-methylene-5,6,7,8-tetrahydrofolate = 7,8-dihydrofolate + dTMP [RHEA:12104]
  Location: Cytoplasm
  Function: Catalyzes the reductive methylation of 2'-deoxyuridine-5'-monophosphate (dUMP) to 2'-deoxythymidine-5'-monophosphate (dTMP) while utilizing 5,10-methylenetetrahydrofolate (mTHF) as the methyl donor and reductant in the reaction, yielding dihydrofolate (DHF) as a by-product. This enzymatic reaction provides an intracellular de novo source of dTMP, an essential precursor for DNA biosynthesis.
  Evidence for the pathway: by sequence model
